nitrilotriacetate monooxygenase reductase component
KEGG ortholog K20146
Symbol: ntaB, nmoB
EC: 1.5.1.42

[Reactions catalysed]
Reduced FMN + NAD+ <=> FMN + NADH + H+ (R05705)

[Pathways]
Riboflavin metabolism (map00740)
Metabolic pathways (map01100)

[Functional classification]
Enzymes > 1. Oxidoreductases > 1.5  Acting on the CH-NH group of donors > 1.5.1  With NAD+ or NADP+ as acceptor > 1.5.1.42  FMN reductase (NADH)

[Cross-references]
COG: COG1853
GO: 0052874

[References]
Uetz T et al. Purification and characterization of a two-component monooxygenase that hydroxylates nitrilotriacetate from "Chelatobacter" strain ATCC 29600. J Bacteriol 174:1179-88 (1992) PMID:1735711
Xu Y et al. Cloning, sequencing, and analysis of a gene cluster from Chelatobacter heintzii ATCC 29600 encoding nitrilotriacetate monooxygenase and NADH:flavin mononucleotide oxidoreductase. J Bacteriol 179:1112-6 (1997) PMID:9023192
